UDP-β-L-arabinose biosynthesis I (from UDP-α-D-xylose)

Source: MetaCyc pathway diagram

Processes:
1. UDP-β-L-arabinopyranose <=> UDP-α-D-xylose
   catalysed by: Uxe; UDP-D-xylose 4-epimerase (inhibited by p-chloromercuriphenylsulfonate); UDP-D-xylose 4-epimerase [Golgi cisterna]

Identifier: PWY-63
